A pathway in Caenorhabditis elegans.

How the pathway is wired (the order is not curated; it follows the arrows of the diagram):
1. Neuron -- Intestinal cell
2. Neuron -- Hypodermal cell
3. CUA-1.1 [intestinal cell] leads to Cu [gut granules]
4. CUA-1.1 [golgi] leads to Cu [golgi]
5. CUA-1.1 [intestinal cell] leads to Cu
6. elemental copper leads to Cu [intestinal cell] (catalysed by Unknown copper importer)
7. Cu [intestinal cell] leads to CUC-1 [intestinal cell] (dashed line)
8. (CUC-1, Cu) leads to CUA-1.1 [intestinal cell] (dashed line; CUC-1 delivers Cu to CUA-1)
9. (CUC-1, Cu) leads to CUA-1.2 [intestinal cell] (dashed line; CUC-1 delivers Cu to CUA-1)
10. CUA-1.1 [intestinal cell] leads to (CUA-1.1, Cu) (dashed line; WormBase WP:CE26305; "CUA-1.1 is redistributed to the gut-granule membranes in response to elevated Cu levels in order to promote Cu detoxification in C. elegans."; PMID 27881675)
11. CUA-1.1 [intestinal cell] leads to (CUA-1.1, Cu) (dashed line; Under basal Cu or Cu-deficient conditions, CUA-1.1 isoform localizes to the basolateral membrane and Golgi to either export Cu ions to peripheral tissues, or to direct Cu into the secretory pathway.)
12. CUA-1.2 [intestinal cell] leads to (CUA-1.2, Cu) (dashed line; WormBase WP:CE19271; "CUA-1.2 consistently localizes to the basolateral membrane of enterocytes regardless of Cu conditions." Evidence: "Confocal images of transgenic animals [Pvha-6::CUA-1.2::GFP::unc-54 3’UTR] expressing CUA-1.2::GFP in the intestine in the presence of 50 μM of supplemental Cu or BCS."; PMID 27881675)
13. CUA-1.2 leads to Cu

Members (2): cuc-1, cua-1

Compounds: Cu (CHEBI:23378), elemental copper (CHEBI:23378)

Pathway name: Copper homeostasis
Organism: Caenorhabditis elegans. WikiPathways WP3962.
Classified as: copper homeostasis pathway; intestinal epithelial cell

Adapted from figure 7 from Chun et al (see Bibliography). Cu homeostasis in worms is maintained by distinctly localized intestinal CUA-1 isoforms.
A model of Cu homeostasis in C. elegans is shown. Dietary Cu ions are transported from the lumen of the intestine to the enterocytes by an unidentified Cu importer, and CUC-1 delivers Cu to CUA-1. Under basal Cu or Cu-deficient conditions, CUA-1.1 isoform localizes to the basolateral membrane and Golgi to either export Cu ions to peripheral tissues, or to direct Cu into the secretory pathway. CUA-1.2 consistently localizes to the basolateral membrane of enterocytes regardless of Cu conditions. CUA-1.1 is redistributed to the gut-granule membranes in response to elevated Cu levels in order to promote Cu detoxification in C. elegans."

Diagram labels: Gut granules; Pseudocoelom; Intestinal lumen; Golgi; Intestinal cell; Hypodermal cell
Notes on components:
- CUA-1.1: CUA-1.1 isoform localizes to the basolateral membrane and Golgi to either export Cu ions to peripheral tissues, or to direct Cu into the secretory pathway.
- CUA-1.2: "CUA-1.2 consistently localizes to the basolateral membrane of enterocytes regardless of Cu conditions. " Evidence: "Confocal images of transgenic animals [Pvha-6::CUA-1.2::GFP::unc-54 3’UTR] expressing CUA-1.2::GFP in the intestine in the presence of 50 μM of supplemental Cu or BCS."
- CUA-1.2: "CUA-1.2 consistently localizes to the basolateral membrane of enterocytes regardless of Cu conditions. "
Literature for components:
- CUA-1.1: PMID 27881675
- CUA-1.2: PMID 27881675
References:
- Chun H et al. (2017) The Intestinal Copper Exporter CUA-1 Is Required for Systemic Copper Homeostasis in Caenorhabditis elegans. J Biol Chem. PMID 27881675